biochanin A conjugates interconversion (MetaCyc pathway; reactions matched in BKMS-react)

1. malonyl-CoA + biochanin A 7-O-beta-D-glucoside = CoA + biochanin A 7-O-(6-O-malonyl-beta-D-glucoside)
   enzyme: isoflavone-7-O-beta-glucoside 6''-O-malonyltransferase (EC 2.3.1.115)
   note: isoflavone-7-O-beta-glucoside 6''-O-malonyltransferase; natural substrates
   ids: KEGG R06796; MetaCyc RXN-4703; BRENDA BR43978
2. UDP-glucose + biochanin A = UDP + biochanin A 7-O-beta-D-glucoside
   enzyme: isoflavone 7-O-glucosyltransferase (EC 2.4.1.170) [Homo sapiens UGT3A1, UGT3A2; Mus musculus Ugt3a1, Ugt3a2]
   note: isoflavone 7-O-glucosyltransferase; natural substrates
   ids: KEGG R06795; MetaCyc RXN-4702; BRENDA BS322255
3. biochanin A 7-O-beta-D-glucopyranoside + H2O = biochanin A + beta-D-glucose
   enzyme: beta-apiosyl-beta-glucosidase (EC 3.2.1.161); beta-glucosidase (EC 3.2.1.21) [Homo sapiens GBA3; Escherichia coli K-12 bglX; Arabidopsis thaliana BGLU1, BGLU2, BGLU3, BGLU4, BGLU5, BGLU6, BGLU7, BGLU8, BGLU9, BGLU10, BGLU11, BGLU12]; no enzyme assigned
   note: natural substrates
   ids: MetaCyc RXN-4705; BRENDA BS373214
4. biochanin A-7-O-glucoside-6''-malonate + H2O = biochanin A-7-O-glucoside + H+ + malonate
   enzyme: no enzyme assigned
   note: natural substrates
   ids: MetaCyc RXN-4704
Gene names in square brackets are Swiss-Prot proteins with that EC number.